RPRD1A (Homo sapiens): relations recorded in Comparative Toxicogenomics Database
Pathway Commons computed the links between genes from records about chemicals. Many just mean that two genes share a chemical or a treatment in the cited papers.

RPRD1A has its expression controlled by NOG [PMID 27188386].
RPRD1A has its state changed by CXCL8 [PMID 25435355, 28238931]; HSPA1A [PMID 25435355, 31730894]; OGA.
RPRD1A is affected by 2-methylcholine [PMID 21179406]; FR900359 [PMID 37730182]; Vincristine [PMID 23649840]; aflatoxin B1 [PMID 27153756]; all-trans-retinoic acid [PMID 33167477]; benzo[a]pyrene [PMID 25435355]; bisphenol A [PMID 33376534, 37567409]; chloropicrin [PMID 26352163]; copper(II) sulfate [PMID 18579281, 19549813]; coumarin [PMID 35688186]; cyclosporin A [PMID 25562108]; dicrotophos [PMID 28302478]; dorsomorphin [PMID 27188386]; doxorubicin [PMID 29803840]; entinostat [PMID 27188386]; enzyme inhibitor [PMID 23301498]; ethyl methanesulfonate [PMID 23649840]; formaldehyde [PMID 23649840]; ivermectin [PMID 32959892]; methyl methanesulfonate [PMID 23649840]; methylarsonous acid [PMID 23487506]; methylmercury chloride [PMID 28001369]; phenylmercury acetate [PMID 26272509, 27188386]; sodium arsenite [PMID 29319823]; sunitinib [PMID 31533062].
RPRD1A is affected by valproic acid [PMID 19101580, 23179753, 25979313, 26272509, 27188386, 28001369 and 1 more]; vorinostat [PMID 27188386].